Pyrazines
organism not stated, Comparative Toxicogenomics Database, MeSH D011719

Interactions in context:
- Pyrazines results in decreased activity of [F3 protein binds to F7 protein] (PMID 14967414)
- Pyrazines inhibits the reaction [Lipopolysaccharides results in increased expression of IL1B mRNA] (PMID 22342441)
- Pyrazines inhibits the reaction [Lipopolysaccharides results in increased expression of TNF mRNA] (PMID 22342441)
